# Cytosolic 10-formyltetrahydrofolate dehydrogenase (ALDH1L1, UniProt O75891)

Organism: Homo sapiens
EC: 1.5.1.6

## Reactions catalysed
10-Formyltetrahydrofolate + NADP + Water => Tetrahydrofolic acid + Carbon dioxide + NADPH